Pathway: lipoprotein biosynthesis (diacylglyceryl transfer)
Organism: Yersinia pestis bv. Antiqua (strain Nepal516)

Class: Protein modification

Member: Phosphatidylglycerol--prolipoprotein diacylglyceryl transferase, gene lgt (YPN_2989), UniProt Q1CFB4, EC 2.5.1.145
  L-cysteinyl-[prolipoprotein] + a 1,2-diacyl-sn-glycero-3-phospho-(1'-sn-glycerol) = an S-1,2-diacyl-sn-glyceryl-L-cysteinyl-[prolipoprotein] + sn-glycerol 1-phosphate + H(+) [RHEA:56712]
  Location: Cell inner membrane; Multi-pass membrane protein
  Function: Catalyzes the transfer of the diacylglyceryl group from phosphatidylglycerol to the sulfhydryl group of the N-terminal cysteine of a prolipoprotein, the first step in the formation of mature lipoproteins.
  Evidence for the pathway: by sequence model
